Beta-arrestin-2 (gene ARRB2, UniProt P29067, HMDBP14510); also called Arrestin beta-2

Organism: Rattus norvegicus
Specific function: Functions in regulating agonist-mediated G-protein coupled receptor (GPCR) signaling by mediating both receptor desensitization and resensitization processes. During homologous desensitization, beta-arrestins bind to the GPRK-phosphorylated receptor and sterically preclude its coupling to the cognate G-protein; the binding appears to require additional receptor determinants exposed only in the active receptor conformation. The beta-arrestins target many receptors for internalization by acting as endocytic adapters (CLASPs, clathrin-associated sorting proteins) and recruiting the GPRCs to the adapter protein 2 complex 2 (AP-2) in clathrin-coated pits (CCPs). However, the extent of beta-arrestin involvement appears to vary significantly depending on the receptor, agonist and cell type. Internalized arrestin-receptor complexes traffic to intracellular endosomes, where they remain uncoupled from G-proteins. Two different modes of arrestin-mediated internalization occur. Class A receptors, like ADRB2, OPRM1, ENDRA, D1AR and ADRA1B dissociate from beta-arrestin at or near the plasma membrane and undergo rapid recycling. Class B receptors, like AVPR2, AGTR1, NTSR1, TRHR and TACR1 internalize as a complex with arrestin and traffic with it to endosomal vesicles, presumably as desensitized receptors, for extended periods of time. Receptor resensitization then requires that receptor-bound arrestin is removed so that the receptor can be dephosphorylated and returned to the plasma membrane. Mediates endocytosis of CCR7 following ligation of CCL19 but not CCL21. Involved in internalization of P2RY1, P2RY4, P2RY6 and P2RY11 and ATP-stimulated internalization of P2RY2. Involved in phosphorylation-dependent internalization of OPRD1 and subsequent recycling or degradation. Involved in ubiquitination of IGF1R. Beta-arrestins function as multivalent adapter proteins that can switch the GPCR from a G-protein signaling mode that transmits short-lived signals from the plasma membrane via small molecule second messengers and ion channels to a beta-arrestin signaling mode that transmits a distinct set of signals that are initiated as the receptor internalizes and transits the intracellular compartment. Acts as signaling scaffold for MAPK pathways such as MAPK1/3 (ERK1/2) and MAPK10 (JNK3). ERK1/2 and JNK3 activated by the beta-arrestin scaffold are largely excluded from the nucleus and confined to cytoplasmic locations such as endocytic vesicles, also called beta-arrestin signalosomes. Acts as signaling scaffold for the AKT1 pathway. GPCRs for which the beta-arrestin-mediated signaling relies on both ARRB1 and ARRB2 (codependent regulation) include ADRB2, F2RL1 and PTH1R. For some GPCRs the beta-arrestin-mediated signaling relies on either ARRB1 or ARRB2 and is inhibited by the other respective beta-arrestin form (reciprocal regulation). Increases ERK1/2 signaling in AGTR1- and AVPR2-mediated activation (reciprocal regulation). Involved in CCR7-mediated ERK1/2 signaling involving ligand CCL19. Is involved in type-1A angiotensin II receptor/AGTR1-mediated ERK activity. Is involved in type-1A angiotensin II receptor/AGTR1-mediated MAPK10 activity. Is involved in dopamine-stimulated AKT1 activity in the striatum by disrupting the association of AKT1 with its negative regulator PP2A. Involved in AGTR1-mediated chemotaxis. Appears to function as signaling scaffold involved in regulation of MIP-1-beta-stimulated CCR5-dependent chemotaxis. Involved in attenuation of NF-kappa-B-dependent transcription in response to GPCR or cytokine stimulation by interacting with and stabilizing CHUK. Suppresses UV-induced NF-kappa-B-dependent activation by interacting with CHUK. The function is promoted by stimulation of ADRB2 and dephosphorylation of ARRB2. Involved in IL8-mediated granule release in neutrophils (By similarity). Involved in p53/TP53-mediated apoptosis by regulating MDM2 and reducing the MDM2-mediated degradation of p53/TP53. May serve as nuclear messenger for GPCRs. Upon stimulation of OR1D2, may be involved in regulation of gene expression during the early processes of fertilization. Also involved in regulation of receptors other than GPCRs. Involved in endocytosis of TGFBR2 and TGFBR3 and down-regulates TGF-beta signaling such as NF-kappa-B activation. Involved in endocytosis of low-density lipoprotein receptor/LDLR. Involved in endocytosis of smoothened homolog/Smo, which also requires GRK2. Involved in endocytosis of SLC9A5. Involved in endocytosis of ENG and subsequent TGF-beta-mediated ERK activation and migration of epithelial cells. Involved in Toll-like receptor and IL-1 receptor signaling through the interaction with TRAF6 which prevents TRAF6 autoubiquitination and oligomerization required for activation of NF-kappa-B and JUN. Involved in insulin resistance by acting as insulin-induced signaling scaffold for SRC, AKT1 and INSR. Involved in regulation of inhibitory signaling of natural killer cells by recruiting PTPN6 and PTPN11 to KIR2DL1. Involved in the internalization of the atypical chemokine receptor ACKR3 (By similarity). Acts as an adapter protein coupling FFAR4 receptor to specific downstream signaling pathways, as well as mediating receptor endocytosis. During the activation step of NLRP3 inflammasome, directly associates with NLRP3 leading to inhibition of proinflammatory cytokine release and inhibition of inflammation.
Domains: Arrestin_C; (PF02752), Arrestin_N (PF00339)

Pathways
Chemical carcinogenesis - receptor activation (map05207); Chemokine signaling pathway (map04062); Dopaminergic synapse (map04728); Endocytosis (map04144); GnRH secretion (map04929); Hedgehog signaling pathway (map04340); MAPK signaling pathway (map04010); Morphine addiction (map05032); Olfactory transduction (map04740); Parathyroid hormone synthesis, secretion and action (map04928); Relaxin signaling pathway (map04926)

Associated metabolites
TGF-beta

Gene Ontology
Biological process: receptor internalization; brain development; positive regulation of protein kinase B signaling cascade; positive regulation of gene expression; negative regulation of NF-kappaB transcription factor activity; transcription from RNA polymerase II promoter; positive regulation of calcium ion transport; positive regulation of receptor internalization; positive regulation of ERK1 and ERK2 cascade; adult walking behavior; endocytosis; protein transport; negative regulation of cysteine-type endopeptidase activity involved in apoptotic process; negative regulation of neuron apoptotic process; transforming growth factor beta receptor signaling pathway; G-protein coupled receptor signaling pathway; positive regulation of collagen biosynthetic process; positive regulation of protein phosphorylation; regulation of protein phosphorylation; negative regulation of release of cytochrome c from mitochondria; negative regulation of interleukin-6 production; negative regulation of protein ubiquitination; negative regulation of interleukin-1 beta production; negative regulation of tumor necrosis factor production; negative regulation of protein phosphorylation; positive regulation of peptidyl-tyrosine phosphorylation; positive regulation of peptidyl-serine phosphorylation; regulation of G-protein coupled receptor protein signaling pathway; G-protein coupled receptor internalization; proteasomal ubiquitin-dependent protein catabolic process; negative regulation of interleukin-12 production; negative regulation of GTPase activity; protein ubiquitination; cell chemotaxis; positive regulation of DNA biosynthetic process; negative regulation of smooth muscle cell apoptotic process; detection of temperature stimulus involved in sensory perception of pain; desensitization of G protein-coupled receptor signaling pathway by arrestin; follicle-stimulating hormone signaling pathway; negative regulation of natural killer cell mediated cytotoxicity; negative regulation of toll-like receptor signaling pathway; positive regulation of cardiac muscle cell differentiation; positive regulation of epithelial cell apoptotic process; positive regulation of synaptic transmission, dopaminergic
Cellular component: cytosol; cytoplasm; nucleus; postsynaptic membrane; endosome; nucleoplasm; basolateral plasma membrane; dendritic spine; cytoplasmic vesicle; postsynaptic density; coated pit; endocytic vesicle
Molecular function: identical protein binding; receptor binding; enzyme binding; protein kinase B binding; protein-containing complex binding; G protein-coupled receptor binding; ubiquitin protein ligase binding; protein domain specific binding; 14-3-3 protein binding; arrestin family protein binding; type 1 angiotensin receptor binding; alpha-1A adrenergic receptor binding; alpha-1B adrenergic receptor binding; angiotensin receptor binding; D1 dopamine receptor binding; follicle-stimulating hormone receptor binding; mitogen-activated protein kinase binding; platelet activating factor receptor binding; type 2A serotonin receptor binding

References
PMID 15489334, PMID 14500724, PMID 15738310, PMID 10753943, PMID 15173580, PMID 9822622, PMID 15878855, PMID 11090355, PMID 12944399, PMID 11448957, PMID 18408005, PMID 1517224, PMID 23886940, PMID 8308033, PMID 9767391, PMID 10097102, PMID 10747877, PMID 10770944, PMID 11226259, PMID 11588219, PMID 12186555, PMID 11777907, PMID 12464600, PMID 15618519, PMID 16051150, PMID 15699045, PMID 17666399, PMID 18006496, PMID 19055777